Reaction: UDP-glucose:curcumin-monoglucoside glucosyltransferase
KEGG reaction R08814

Equation:
Curcumin monoglucoside + UDP-glucose <=> Curcumin diglucoside + UDP

Compounds:
UDP (C00015, C9H14N2O12P2)
UDP-glucose (C00029, C15H24N2O17P2)
Curcumin monoglucoside (C17749, C27H30O11)
Curcumin diglucoside (C17750, C33H40O16)

Substrate-product pairs:
UDP / UDP-glucose (RC00005)
Curcumin monoglucoside / Curcumin diglucoside (RC00171)

Pathways:
Stilbenoid, diarylheptanoid and gingerol biosynthesis (map00945)
Biosynthesis of secondary metabolites (map01110)

Enzymes:
(EC 2.4.1.-)

Orthologs:
UDP-glucose glucosyltransferase (CAUGT2, K13235)
